Reaction: D-threose 4-phosphate (MNXM1369734) = 2 H(+) (MNXM1) + D-erythrose 4-phosphate (MNXM258)
Mass and charge balanced.
Compounds:
- D-threose 4-phosphate (MNXM1369734; chebi:27508), C4H9O7P, charge 0, SMILES O=C[C@@H](O)[C@H](O)COP(=O)(O)O
- H(+) (MNXM1; mnx:PROTON), H, charge 1, SMILES [H+]
- D-erythrose 4-phosphate (MNXM258; chebi:16897), C4H7O7P, charge -2, SMILES O=C[C@H](O)[C@H](O)COP(=O)([O-])[O-]

The same reaction in each source database:
- MetaCyc: D-erythrose 4-phosphate <=> D-threose 4-phosphate

Names: ribulose-phosphate 3-epimerase
EC numbers: 5.1.3.1 (ribulose-phosphate 3-epimerase)
Source identifiers: MetaCyc RXN-22715
MetaNetX MNXR199487
